MNXR111626: R08045

Reaction: 3 NADH + 3 H(+) + 2-amino-4,6-dinitrotoluene = 2,4-diamino-6-nitrotoluene + 3 NAD(+) + 2 H2O
Mass and charge balanced.
Compounds:
- NADH (MNXM10; chebi:57945), C21H27N7O14P2, charge -2, SMILES NC(=O)C1=CN([C@@H]2O[C@H](COP(=O)([O-])OP(=O)([O-])OC[C@H]3O[C@@H](N4C=NC5=C4N=CN=C5N)[C@H](O)[C@@H]3O)[C@@H](O)[C@H]2O)C=CC1
- H(+) (MNXM1; mnx:PROTON), H, charge 1, SMILES [H+]
- 2-amino-4,6-dinitrotoluene (MNXM3456; chebi:19452), C7H7N3O4, charge 0, SMILES CC1=C([N+](=O)[O-])C=C([N+](=O)[O-])C=C1N
- 2,4-diamino-6-nitrotoluene (MNXM2914; chebi:19342), C7H9N3O2, charge 0, SMILES CC1=C([N+](=O)[O-])C=C(N)C=C1N
- NAD(+) (MNXM8; chebi:57540), C21H26N7O14P2, charge -1, SMILES NC(=O)C1=CC=C[N+]([C@@H]2O[C@H](COP(=O)([O-])OP(=O)([O-])OC[C@H]3O[C@@H](N4C=NC5=C4N=CN=C5N)[C@H](O)[C@@H]3O)[C@@H](O)[C@H]2O)=C1
- H2O (WATER; mnx:WATER), H2O, charge 0, SMILES [H]O[H]
EC numbers: 1.7.1.-

The same reaction in each source database:
- KEGG R08045: 2-Amino-4,6-dinitrotoluene + 3 NADH + 3 H+ <=> 2,4-Diamino-6-nitrotoluene + 3 NAD+ + 2 H2O
- ModelSEED rxn07835 (R08045): 3 NADH + 3 H+ + 2-Amino-4,6-dinitrotoluene = 2 H2O + 3 NAD + 2,4-Diamino-6-nitrotoluene
